# 3-Oxooctanoyl-CoA
KEGG compound C05267

Properties:
Formula: C29H48N7O18P3S
Exact mass: 907.1989
Mol weight: 907.72

Reactions:
(S)-3-Hydroxyoctanoyl-CoA + NAD+ <=> 3-Oxooctanoyl-CoA + NADH + H+ (R04745, EC 1.1.1.211, 1.1.1.35)
Hexanoyl-CoA + Acetyl-CoA <=> CoA + 3-Oxooctanoyl-CoA (R04747, EC 2.3.1.16)

Pathways:
Fatty acid elongation (map00062)
Fatty acid degradation (map00071)
Metabolic pathways (map01100)
Fatty acid metabolism (map01212)

Modules:
Fatty acid elongation in mitochondria (M00085)
beta-Oxidation (M00087)

Classification:
Lipids > FA  Fatty acyls > FA07 Fatty esters > FA0705 Fatty acyl CoAs

Cross-references:
PubChem: 7654
ChEBI: 28264
LIPIDMAPS: LMFA07050249
J-GLOBAL: J2.755.103C
